Mammalian Arg/N-degron pathway
The Arg/N-Degron Pathway—A Potential Running Back in Fine-Tuning the Inflammatory Response?. Dominique Leboeuf, et al. Biomolecules. 2020 Jun;10(6):903. PMC7356051, F1

The mammalian Arg/N-degron pathway. N-terminal residues are indicated by single-letter abbreviations for amino acids, and the rest of a protein substrate is represented by orange spheres. “Primary”, “secondary”, and “tertiary” denote mechanistically distinct subsets of destabilizing N-terminal residues. C* denotes oxidized N-terminal Cys, either Cys-sulfinate or -sulfonate. The mammalian N-recognins UBR1, UBR2, UBR4, and UBR5 (EDD) have multiple substrate-binding sites that recognize internal and terminal N-degrons and target them to the proteasome. MetAPs: methionine aminopeptidase, NTAN1: N-terminal asparagine amidohydrolase, and NTAQ1: N-terminal glutamine amidohydrolase (adapted from []).

Possible Homo sapiens genes, matched automatically to the figure's text: UBR1, UBR2, UBR4, UBR5, NTAN1, ATE1, NTAQ1
Possible Mus musculus genes, matched automatically to the figure's text: Ubr1, Ubr2, Ubr4, Ubr5, Ntan1, Ate1, Ntaq1
